MNXR153260: Coprogen(Fe(III)) reductase

Reaction: FADH2 + 6 H(+) + 2 Coprogen = 2 desferricoprogen + FAD + 2 Fe(2+)
Mass and charge balanced.
Compounds:
- FADH2 (MNXM1105762; chebi:58307), C27H33N9O15P2, charge -2, SMILES CC1=CC2=C(C=C1C)N(C[C@H](O)[C@H](O)[C@H](O)COP(=O)([O-])OP(=O)([O-])OC[C@H]1O[C@@H](N3C=NC4=C3N=CN=C4N)[C@H](O)[C@@H]1O)C1=C(N2)C(=O)NC(=O)N1
- H(+) (MNXM1; mnx:PROTON), H, charge 1, SMILES [H+]
- Coprogen (MNXM726879; biggM:cpgn), C35H53FeN6O13, charge 0, SMILES CC(=O)N[C@@H](CCCN([O-])C(=O)/C=C(\C)CCO)C(=O)OCC/C(C)=C/C(=O)N([O-])CCC[C@@H]1NC(=O)[C@H](CCCN([O-])C(=O)/C=C(\C)CCO)NC1=O.[Fe+3]
- desferricoprogen (MNXM1107862; chebi:83125), C35H56N6O13, charge 0, SMILES CC(=O)N[C@@H](CCCN(O)C(=O)/C=C(\C)CCO)C(=O)OCC/C(C)=C/C(=O)N(O)CCC[C@@H]1NC(=O)[C@H](CCCN(O)C(=O)/C=C(\C)CCO)NC1=O
- FAD (MNXM1364149; chebi:57692), C27H33N9O15P2, charge 0, SMILES CC1=CC2=C(C=C1C)N(C[C@H](O)[C@H](O)[C@H](O)COP(=O)(O)OP(=O)(O)OC[C@H]1O[C@@H](N3C=NC4=C3N=CN=C4N)[C@H](O)[C@@H]1O)C1=NC(=O)NC(=O)C1=N2
- Fe(2+) (MNXM1370983; chebi:29033), Fe, charge 2, SMILES [Fe+2]

The same reaction in each source database:
- BiGG CPGNR1 (Coprogen(Fe(III)) reductase): 2 Coprogen unloaded (no Fe(III)) + Flavin adenine dinucleotide oxidized + 2 Fe2+ mitochondria + 2 H+ = 2 Coprogen + Flavin adenine dinucleotide reduced
